Organism: Staphylococcus aureus (strain COL)

Sub-pathway: L-leucine from 3-methyl-2-oxobutanoate
Step 1 of 4: 2-isopropylmalate synthase, gene leuA (SACOL2046), UniProt Q5HEE4, EC 2.3.3.13
  3-methyl-2-oxobutanoate + acetyl-CoA + H2O = (2S)-2-isopropylmalate + CoA + H(+) [RHEA:21524]
  Cofactors: Mn(2+)
  Location: Cytoplasm
  Function: Catalyzes the condensation of the acetyl group of acetyl-CoA with 3-methyl-2-oxobutanoate (2-ketoisovalerate) to form 3-carboxy-3-hydroxy-4-methylpentanoate (2-isopropylmalate).
  Evidence for the pathway: by sequence model
Step 2 of 4: 3-isopropylmalate dehydratase large subunit, gene leuC (SACOL2048), UniProt Q5HEE2, EC 4.2.1.33
  (2R,3S)-3-isopropylmalate = (2S)-2-isopropylmalate [RHEA:32287]
  Cofactors: [4Fe-4S] cluster
  Function: Catalyzes the isomerization between 2-isopropylmalate and 3-isopropylmalate, via the formation of 2-isopropylmaleate.
  Evidence for the pathway: by sequence model
Step 2 of 4: 3-isopropylmalate dehydratase small subunit, gene leuD (SACOL2049), UniProt Q5HEE1, EC 4.2.1.33
  (2R,3S)-3-isopropylmalate = (2S)-2-isopropylmalate [RHEA:32287]
  Function: Catalyzes the isomerization between 2-isopropylmalate and 3-isopropylmalate, via the formation of 2-isopropylmaleate.
  Evidence for the pathway: by sequence model
Step 3 of 4: 3-isopropylmalate dehydrogenase, gene leuB (SACOL2047), UniProt Q5HEE3, EC 1.1.1.85
  (2R,3S)-3-isopropylmalate + NAD(+) = 4-methyl-2-oxopentanoate + CO2 + NADH [RHEA:32271]
  Cofactors: Mg(2+), Mn(2+)
  Location: Cytoplasm
  Function: Catalyzes the oxidation of 3-carboxy-2-hydroxy-4-methylpentanoate (3-isopropylmalate) to 3-carboxy-4-methyl-2-oxopentanoate. The product decarboxylates to 4-methyl-2 oxopentanoate.
  Evidence for the pathway: by sequence model
Step 4 of 4: Probable branched-chain-amino-acid aminotransferase, gene ilvE (SACOL0600), UniProt Q5HIC1, EC 2.6.1.42
  L-leucine + 2-oxoglutarate = 4-methyl-2-oxopentanoate + L-glutamate [RHEA:18321]
  L-isoleucine + 2-oxoglutarate = (S)-3-methyl-2-oxopentanoate + L-glutamate [RHEA:24801]
  L-valine + 2-oxoglutarate = 3-methyl-2-oxobutanoate + L-glutamate [RHEA:24813]
  Cofactors: pyridoxal 5'-phosphate
  Function: Acts on leucine, isoleucine and valine.

Pathway: L-leucine biosynthesis (amino-acid biosynthesis) in Staphylococcus aureus (strain COL).
